MNXR158271: HMR 0239

Reaction: heptadecanoate (MNXM11802) [side 1] + H(+) (MNXM1) [side 2] + ADP (MNXM40333) [side 2] + phosphate (MNXM9) [side 2] = heptadecanoate (MNXM11802) [side 2] + ATP (MNXM3) [side 2] + H2O (WATER) [side 2]
Mass and charge balanced. Transport between compartments.
Compounds:
- heptadecanoate (MNXM11802; chebi:32366), C17H33O2, charge -1, SMILES CCCCCCCCCCCCCCCCC(=O)[O-]
- H(+) (MNXM1; mnx:PROTON), H, charge 1, SMILES [H+]
- ADP (MNXM40333; chebi:456216), C10H12N5O10P2, charge -3, SMILES NC1=NC=NC2=C1N=CN2[C@@H]1O[C@H](COP(=O)([O-])OP(=O)([O-])[O-])[C@@H](O)[C@H]1O
- phosphate (MNXM9; chebi:43474), HO4P, charge -2, SMILES [H]OP(=O)([O-])[O-]
- ATP (MNXM3; chebi:30616), C10H12N5O13P3, charge -4, SMILES NC1=NC=NC2=C1N=CN2[C@@H]1O[C@H](COP(=O)([O-])OP(=O)([O-])OP(=O)([O-])[O-])[C@@H](O)[C@H]1O
- H2O (WATER; mnx:WATER), H2O, charge 0, SMILES [H]O[H]

The same reaction in each source database:
- BiGG HMR_0239 (HMR 0239): ADP C10H12N5O10P2 [cytosol] + H+ [cytosol] + Phosphate [cytosol] + Heptadecanoate  C170  C17H33O2 [extracellular] = ATP C10H12N5O13P3 [cytosol] + H2O H2O [cytosol] + Heptadecanoate  C170  C17H33O2 [cytosol]
- VMH HMR_0239: Water [cytosol] + ATP [cytosol] + margarate [cytosol] => h [cytosol] + ADP [cytosol] + hydrogenphosphate [cytosol] + margarate [extracellular]
